Target: N4BP2L2
Organism: Homo sapiens
Identifier: Q92802
Protein name: NEDD4-binding protein 2-like 2

Regulation collected from pathway and interaction resources:
- ATM (Serine-protein kinase ATM) acts on N4BP2L2 [SPIKE; PMID 17525332]
- MYC (Myc proto-oncogene protein) inhibits N4BP2L2 [SPIKE; PMID 17093053]
- E2F4 (Transcription factor E2F4) regulates transcription of N4BP2L2 [HTRIdb; PMID 17531812]
- FOXP3 (Forkhead box protein P3) regulates transcription of N4BP2L2 [HTRIdb; PMID 20554955]
- Binding partners, no direction known: PPIH [HuRI, IntAct; PMID 25416956, 32296183]

Intercellular roles and location: intracellular, transmembrane, transmembrane predicted